Urea
Homo sapiens, Comparative Toxicogenomics Database, MeSH D014508

Urea analog results in decreased activity of protein:
- FGFR1, KDR (PMID 16000000)

Urea results in increased expression of protein:
- AFP (PMID 16966304)

Urea results in decreased folding of protein:
- ALB (PMID 11934277)

Urea results in decreased folding of protein modified form:
- ALB (PMID 11934277)

Urea analog results in increased expression of mRNA:
- CPT1A (PMID 15798002)

Urea results in increased expression of mRNA:
- HMOX1 (PMID 11592956)

Urea analog results in increased activity of protein:
- PPARA (PMID 15798002)

Interactions in context:
- AQP10 protein results in increased uptake of Urea (PMID 12084581)
- AQP9 protein results in increased transport of Urea (PMID 9514918)
- ARG2 protein results in increased chemical synthesis of Urea (PMID 17680661)
- Urea promotes the reaction [Copper promotes the reaction [B2M protein binds to B2M protein]] (PMID 17254602)
- Urea analog results in decreased activity of [CCND1 protein binds to CDK4 protein] (PMID 10403840)
- SOD2 protein results in decreased abundance of Urea (PMID 19917352)
- [Diflunisal binds to TTR protein mutant form] which results in decreased susceptibility to Urea (PMID 17701470)

Effects on cell and tissue processes:
- Urea analog results in decreased cell population proliferation, in MCF-7 Cells (PMID 10403840)
- Urea analog results in decreased cell population proliferation, in Breast, Cell Line, Tumor (PMID 10403840)
- [Androgens results in decreased positive regulation of glomerular filtration] which results in increased abundance of Urea, in Blood (PMID 27234315)
- [potassium bromate affects regulation of cellular metabolic process] which results in increased abundance of Urea, in Kidney Tubules, Proximal, Cell Line (PMID 30559759)
- [[Opium co-treated with Lead] results in decreased urate metabolic process] which results in increased abundance of Urea, in Blood (PMID 30081045)
- [Ammonium Chloride affects urea metabolic process] which results in increased secretion of Urea, in Hepatocytes, Cells, Cultured, Extracellular Fluid (PMID 32017919)
- [Ammonium Chloride results in increased urea metabolic process] which results in increased chemical synthesis of Urea, in Hepatocytes, Cells, Cultured (PMID 22524704)
- [arsenite affects urea metabolic process] which results in increased abundance of Urea, in Fetus, Lung, Cell Line, Extracellular Fluid (PMID 38703806)
- [Azacitidine results in increased urea metabolic process] which results in increased chemical synthesis of Urea, in Hepatocytes, Cells, Cultured (PMID 27590069)
- [Cannabidiol affects urea metabolic process] which results in decreased abundance of Urea, in Pluripotent Stem Cells, Hepatocytes, Cells, Cultured (PMID 39233107)
- H3B-120 inhibits the reaction [[Ammonium Chloride affects urea metabolic process] which results in increased secretion of Urea], in Hepatocytes, Cells, Cultured, Extracellular Fluid (PMID 32017919)
- Ornithine promotes the reaction [[Ammonium Chloride affects urea metabolic process] which results in increased secretion of Urea], in Hepatocytes, Cells, Cultured, Extracellular Fluid (PMID 32017919)
- [shuanghuang shengbai affects urea metabolic process] which affects the abundance of Urea, in Lung, Cell Line, Tumor, Serum (PMID 36933457)
